ATP + L-Glutamic acid + NH3 = ADP + L-Glutamine + Orthophosphate ( Glutamic acid and Glutamine metabolism )

Organism: Homo sapiens
Source: INOH (Pathway Commons 12) MI0020686

Steps:

Step 1. Ligation
Reaction: ATP + L-Glutamic acid + NH3 <=> Orthophosphate + L-Glutamine + ADP
Takes place in: cell
Enzyme or catalyst: GLUL
Follows, from another pathway: L-Alanine + 2-Oxo-glutaric acid = Pyruvic acid + L-Glutamic acid ( Glutamic acid and Glutamine metabolism ); NAD+ + L-Glutamic acid + H2O = NADH + 2-Oxo-glutaric acid + NH3 ( Glutamic acid and Glutamine metabolism )

Participating genes (1): GLUL